Reaction: 2-Dehydro-3-deoxy-L-talonate + H2O = L-talonate
Not balanced or not checked.
Compounds:
- 2-Dehydro-3-deoxy-L-talonate (MNXM165889; sabiorkM:25014)
- H2O (WATER; mnx:WATER), H2O, charge 0, SMILES [H]O[H]
- L-talonate (MNXM168188; metacycM:CPD-24869), C6H11O7, charge -1, SMILES O=C([O-])[C@H](O)[C@H](O)[C@H](O)[C@@H](O)CO

The same reaction in each source database:
- SABIO-RK: L-Talonate = H2O + 2-Dehydro-3-deoxy-L-talonate

Names: L-fuconate dehydratase
EC numbers: 4.2.1.68 (L-fuconate dehydratase)
Source identifiers: SABIO-RK 10191
MetaNetX MNXR129501
